Pathway: L-leucine biosynthesis
Organism: Bacillus licheniformis (strain ATCC 14580 / DSM 13 / JCM 2505 / CCUG 7422 / NBRC 12200 / NCIMB 9375 / NCTC 10341 / NRRL NRS-1264 / Gibson 46)

Class: Amino-acid biosynthesis

Sub-pathway: L-leucine from 3-methyl-2-oxobutanoate
Step 1 of 4: 2-isopropylmalate synthase, gene leuA (BLi02958), UniProt Q65GI8, EC 2.3.3.13
  3-methyl-2-oxobutanoate + acetyl-CoA + H2O = (2S)-2-isopropylmalate + CoA + H(+) [RHEA:21524]
  Cofactors: Mn(2+)
  Location: Cytoplasm
  Evidence for the pathway: by sequence model
Step 2 of 4: 3-isopropylmalate dehydratase large subunit, gene leuC (BLi02956), UniProt Q65GJ0, EC 4.2.1.33
  (2R,3S)-3-isopropylmalate = (2S)-2-isopropylmalate [RHEA:32287]
  Cofactors: [4Fe-4S] cluster
  Evidence for the pathway: by sequence model
Step 2 of 4: 3-isopropylmalate dehydratase small subunit, gene leuD (BLi02955), UniProt Q65GJ1, EC 4.2.1.33
  (2R,3S)-3-isopropylmalate = (2S)-2-isopropylmalate [RHEA:32287]
  Function: Catalyzes the isomerization between 2-isopropylmalate and 3-isopropylmalate, via the formation of 2-isopropylmaleate.
  Evidence for the pathway: by sequence model
Step 3 of 4: 3-isopropylmalate dehydrogenase, gene leuB (BLi02957), UniProt Q65GI9, EC 1.1.1.85
  (2R,3S)-3-isopropylmalate + NAD(+) = 4-methyl-2-oxopentanoate + CO2 + NADH [RHEA:32271]
  Cofactors: Mg(2+), Mn(2+)
  Location: Cytoplasm
  Function: Catalyzes the oxidation of 3-carboxy-2-hydroxy-4-methylpentanoate (3-isopropylmalate) to 3-carboxy-4-methyl-2-oxopentanoate. The product decarboxylates to 4-methyl-2 oxopentanoate.
  Evidence for the pathway: by sequence model
